Equation: (E)-4-coumarate + H(+) = 4-vinylphenol + CO2
Left side:
- (E)-4-coumarate [trans-4-coumarate]: CHEBI:12876; formula C9H7O3, charge -1; SMILES O=C([O-])/C=C/c1ccc(O)cc1
- H(+) [hydron]: CHEBI:15378; formula H, charge 1; SMILES [H+]
Right side:
- 4-vinylphenol [4-hydroxystyrene]: CHEBI:1883; formula C8H8O, charge 0; SMILES C=Cc1ccc(O)cc1
- CO2 [carbon dioxide]: CHEBI:16526; formula CO2, charge 0; SMILES O=C=O
Reaction SMILES (left to right): O=C([O-])/C=C/C1=CC=C(O)C=C1.[H+]>>C=CC1=CC=C(O)C=C1.O=C=O
Status: approved, chemically balanced.

Enzymes curated in Swiss-Prot (6 proteins, 6 organisms):
- Bacillus subtilis (strain 168): padC (O07006; physiological direction left-to-right; experimental; PMID:9546183)
- Lactiplantibacillus plantarum (strain ATCC BAA-793 / NCIMB 8826 / WCFS1) (Lactobacillus plantarum): padA (F9ULL2; physiological direction left-to-right; experimental; PMID:20112419, PMID:29934329)
- Saccharomyces cerevisiae (strain ATCC 204508 / S288c) (Baker's yeast): FDC1 (Q03034; experimental; PMID:20471595, PMID:25647642, PMID:25862228, PMID:26083754)
- Aspergillus niger (strain ATCC MYA-4892 / CBS 513.88 / FGSC A1513): fdc1 (A2QHE5; by sequence model)
- Candida dubliniensis (strain CD36 / ATCC MYA-646 / CBS 7987 / NCPF 3949 / NRRL Y-17841) (Yeast): FDC1 (B9WJ66; by sequence model)
- Vibrio cholerae serotype O1 (strain ATCC 39315 / El Tor Inaba N16961): padC (Q9KPX2; physiological direction left-to-right; by similarity)

Literature: PMID:20471595, PMID:25862228, PMID:9546183, PMID:35165440, PMID:18416556, PMID:26083754, PMID:25647642

Enzyme classification: EC 4.1.1.102, phenacrylate decarboxylase
Cross-references: MetaCyc RXN-802; KEGG R02952
Rhea entry RHEA:33227.
